DGCR2 (DiGeorge syndrome critical region gene 2)
Signalling relations curated in SPIKE. Organism: Homo sapiens.

Interacts with: SMURF2 (Y2H) [PMID 15231748]